dinaciclib
organism not stated, Comparative Toxicogenomics Database, MeSH C553669

Dinaciclib results in decreased activity of protein:
- CDK1, CDK2, CDK5, CDK9 (PMID 20663931)
